A KEGG ortholog group

Reactions catalysed:
Diphosphate + D-Fructose 6-phosphate <=> Orthophosphate + D-Fructose 1,6-bisphosphate (R00764)
Diphosphate + beta-D-Fructose 6-phosphate <=> Orthophosphate + beta-D-Fructose 1,6-bisphosphate (R02073)

Pathways:
Glycolysis / Gluconeogenesis (map00010)
Pentose phosphate pathway (map00030)
Fructose and mannose metabolism (map00051)
Metabolic pathways (map01100)
Biosynthesis of secondary metabolites (map01110)
Microbial metabolism in diverse environments (map01120)

Functional classification:
Enzymes > 2. Transferases > 2.7  Transferring phosphorus-containing groups > 2.7.1  Phosphotransferases with an alcohol group as acceptor > 2.7.1.90  diphosphate---fructose-6-phosphate 1-phosphotransferase

The ortholog described above: diphosphate-dependent phosphofructokinase
KEGG ortholog K00895
Symbol: pfp, PFP
EC: 2.7.1.90

Genes in model organisms:
Arabidopsis thaliana (thale cress): AT1G12000, AT1G20950, AT1G76550, MEE51
Oryza sativa japonica (Japanese rice): 4330512, 4340643, 4340909, 4345338, 9271821

Cross-references:
COG: COG0205
GO: 0047334

References:
Ladror US et al. Cloning, sequencing, and expression of pyrophosphate-dependent phosphofructokinase from Propionibacterium freudenreichii. J Biol Chem 266:16550-5 (1991) PMID:1653240
